choline-O-sulfate degradation

Organisms with evidence: Sinorhizobium meliloti 1021, Homo sapiens, Hordeum vulgare, Pseudomonas aeruginosa, Escherichia coli str. K-12 substr. MG1655, Chromohalobacter israelensis, Arabidopsis thaliana, Bacillus subtilis, Aspergillus fumigatus A1163, Spinacia oleracea
Source: MetaCyc
The source copy stores no step order; order and directions below are inferred from shared metabolites.

Reaction steps:
1. H2O + choline sulfate => H+ + sulfate + choline (EC 3.1.6.6; CHOLINE-SULFATASE-RXN)
   enzyme: choline sulfatase [Sinorhizobium meliloti], encoded by betC (R00949); inhibited by phosphate
2. choline + an oxidized unknown electron carrier <=> betaine aldehyde + a reduced unknown electron carrier (EC 1.1.99.1; CHD-RXN)
   enzyme: choline dehydrogenase [Homo sapiens], encoded by CHDH (Q8NE62)
   enzyme: choline dehydrogenase [Sinorhizobium meliloti], encoded by betA (R00947); located in membrane
   enzyme: choline monooxygenase [Hordeum vulgare], encoded by CMO (B5UAE1)
   enzyme: choline dehydrogenase, gene not recorded
   enzyme: choline dehydrogenase [Pseudomonas aeruginosa], encoded by betA (PA5372); inhibited by Hg2+, Mn2+, Cu2+, Ag+, iodoacetate, p-chloromercuribenzoate
   enzyme: choline dehydrogenase [Escherichia coli], encoded by betA (b0311); located in cytosol, inner membrane (sensu Gram-negative Bacteria)
   enzyme: choline dehydrogenase [Chromohalobacter salexigens], encoded by betA
3. betaine aldehyde + NAD+ + H2O <=> 2 H+ + glycine betaine + NADH (EC 1.2.1.8; BADH-RXN)
   enzyme: betaine aldehyde dehydrogenase [Arabidopsis thaliana], encoded by ALDH10A9 (At3g48170); located in peroxisome
   enzyme: betaine aldehyde dehydrogenase [Hordeum vulgare], encoded by BADH (Q40024)
   enzyme: betaine aldehyde dehydrogenase [Escherichia coli], encoded by betB (b0312); activated by K+; inhibited by choline (competitive), acetaldehyde (competitive), phenylacetaldehyde (competitive), benzaldehyde (competitive), 3-methylbutanal (competitive), D-glyceraldehyde (competitive), N-dimethylethanolamine (competitive), p-chloromercuribenzoate, N-monomethylethanolamine (competitive), trimethylacetaldehyde (competitive), butyrylcholine (competitive), tetramethylammonium (competitive), Zn2+, Hg2+; located in cytosol
   enzyme: betaine aldehyde dehydrogenase [Sinorhizobium meliloti], encoded by betB (R00948)
   enzyme: betaine aldehyde dehydrogenase [Homo sapiens], encoded by ALDH7A1 (P49419)
   enzyme: betaine aldehyde dehydrogenase, gene not recorded
   enzyme: betaine aldehyde dehydrogenase [Bacillus subtilis], encoded by gbsA (BSU31060); cofactors: NADP+, NAD+; activated by K+ (allosteric), L-proline (allosteric), glycine betaine (allosteric)
   enzyme: betaine aldehyde dehydrogenase [Aspergillus fumigatus A1163], encoded by BADH (B0YA56); located in cytosol
   enzyme: betaine aldehyde dehydrogenase [Spinacia oleracea], encoded by gbsA

Genes (9): betC, CHDH, betA, CMO, ALDH10A9, BADH, betB, ALDH7A1, gbsA

Identifier: P542-PWY
Synonyms: choline sulfate degradation
Pathway class: Choline Degradation
Sub-pathways: choline degradation I
Expected taxonomic range: Pseudomonadota
Key reactions: choline sulfatase
